Target: VENTX
Organism: Homo sapiens
Identifier: O95231
Protein name: Homeobox protein VENTX

Regulation collected from pathway and interaction resources:
- NR1I2 (Nuclear receptor subfamily 1 group I member 2) induces transcription of VENTX [HTRI, HTRIdb, DoRothEA confidence D; PMID 19129222]
- Binding partners, no direction known: KRT34 [HuRI, IntAct; PMID 32296183]; KRTAP12-2 [HuRI, IntAct; PMID 25416956, 32296183]; TBX22 [HuRI, IntAct; PMID 25416956, 32296183]; UBQLN2 [HuRI, IntAct; PMID 32296183]

Intercellular roles and location: intracellular